Organism: Prochlorococcus marinus (strain SARG / CCMP1375 / SS120)

Sub-pathway: AMP from ADP
Step 1 of 1: Adenylate kinase, gene adk (Pro_1693), UniProt Q7V9Y1, EC 2.7.4.3
  AMP + ATP = 2 ADP [RHEA:12973]
  Location: Cytoplasm
  Evidence for the pathway: by sequence model

Sub-pathway: AMP from adenine
Step 1 of 1: Adenine phosphoribosyltransferase, gene apt (Pro_1445), UniProt Q7VAL5, EC 2.4.2.7
  AMP + diphosphate = 5-phospho-alpha-D-ribose 1-diphosphate + adenine [RHEA:16609]
  Location: Cytoplasm
  Function: Catalyzes a salvage reaction resulting in the formation of AMP, that is energically less costly than de novo synthesis.
  Evidence for the pathway: by sequence model

Pathway: AMP biosynthesis via salvage pathway (purine metabolism) in Prochlorococcus marinus (strain SARG / CCMP1375 / SS120).
